foxc1a (ZFIN:ZDB-GENE-010302-1)
Organism: Danio rerio
Type: Gene Ontology causal activity model

Annotated activities:
- foxc1a has chromatin binding [direct assay: PMID 25724646]
- foxc1a acts causally upstream of or within vasculature development [genetic interaction: PMID 19070576]
- foxc1a acts causally upstream of or within motor neuron axon guidance [mutant phenotype: PMID 25670796]
- foxc1a acts causally upstream of or within blood vessel development [genetic interaction: PMID 19458328]
- foxc1a acts causally upstream of or within pronephric glomerulus development [genetic interaction: PMID 21871448]
- foxc1a acts causally upstream of or within negative regulation of retinoic acid receptor signaling pathway [mutant phenotype: PMID 25724646]
- foxc1a acts causally upstream of or within adrenal gland development [genetic interaction: PMID 21871448]
- foxc1a acts causally upstream of or within cerebellum vasculature development [genetic interaction: PMID 25250569]
- foxc1a acts causally upstream of or within pectoral fin development [mutant phenotype: PMID 25670796]
- foxc1a acts causally upstream of or within regulation of fibroblast growth factor receptor signaling pathway [mutant phenotype: PMID 25724646]
- foxc1a acts causally upstream of or within regulation of vascular permeability [genetic interaction: PMID 21282189]
- foxc1a acts causally upstream of or within somitogenesis [mutant phenotype: PMID 25724646]
- foxc1a acts causally upstream of or within camera-type eye development [genetic interaction: PMID 17000708]
- foxc1a acts causally upstream of or within podocyte development [mutant phenotype: PMID 24854274]
- foxc1a acts causally upstream of or within closure of optic fissure [mutant phenotype: PMID 21555593]
- foxc1a acts causally upstream of or within podocyte cell fate commitment [genetic interaction: PMID 21871448]
- foxc1a acts causally upstream of or within regulation of Notch signaling pathway (part of somitogenesis) [mutant phenotype: PMID 25724646]
- foxc1a acts causally upstream of or within regulation of platelet-derived growth factor receptor-alpha signaling pathway [genetic interaction: PMID 25250569]
- foxc1a acts causally upstream of or within cartilage development [mutant phenotype: PMID 29777011]
- foxc1a acts causally upstream of or within embryonic retina morphogenesis in camera-type eye [genetic interaction: PMID 30684501]
- foxc1a acts causally upstream of or within neural crest cell migration [genetic interaction: PMID 25250569]
- foxc1a acts causally upstream of or within heart development [mutant phenotype: PMID 25724646]